# cathepsin like protein
KEGG ortholog K28776
Symbol: CTSK1, CFAD

Genes in model organisms
  Drosophila melanogaster (fruit fly): CtsK1
